MNXR155754: Galactolipid acylhydrolase (DGDG)(20:5(5Z,8Z,11Z,14Z,17Z)/16:1(9Z))

Reaction: Digalactosyl-diacylglycerol(20:5(5Z,8Z,11Z,14Z,17Z)/16:1(9Z)) (MNXM1092845) + 2 H2O (WATER) = 3-(6-O-alpha-D-galactosyl-beta-D-Galactosyl)-sn-glycerol (MNXM1092851) + (9Z)-hexadecenoate (MNXM1107900) + (5Z,8Z,11Z,14Z,17Z)-eicosapentaenoate (MNXM727959)
Not balanced or not checked.
Compounds:
- Digalactosyl-diacylglycerol(20:5(5Z,8Z,11Z,14Z,17Z)/16:1(9Z)) (MNXM1092845; biggM:dgdg205n31619Z)
- H2O (WATER; mnx:WATER), H2O, charge 0, SMILES [H]O[H]
- 3-(6-O-alpha-D-galactosyl-beta-D-Galactosyl)-sn-glycerol (MNXM1092851; biggM:dggl)
- (9Z)-hexadecenoate (MNXM1107900; chebi:32372), C16H29O2, charge -1, SMILES CCCCCC/C=C\CCCCCCCC(=O)[O-]
- (5Z,8Z,11Z,14Z,17Z)-eicosapentaenoate (MNXM727959; chebi:58562), C20H29O2, charge -1, SMILES CC/C=C\C/C=C\C/C=C\C/C=C\C/C=C\CCCC(=O)[O-]

The same reaction in each source database:
- BiGG DGDGH_EPA_HDE_h (Galactolipid acylhydrolase (DGDG)(20:5(5Z,8Z,11Z,14Z,17Z)/16:1(9Z))): 2 H+ + Hexadecenoate (n-C16:1) + Timnodonic acid C20:5, n-3 + 3-(6-O-alpha-D-galactosyl-beta-D-Galactosyl)-sn-glycerol = 2 H2O H2O + Digalactosyl-diacylglycerol(20:5(5Z,8Z,11Z,14Z,17Z)/16:1(9Z))
